Enzyme: [histone H4]-lysine20 N-trimethyltransferase
EC 2.1.1.372
Class: Transferases > Transferring one-carbon groups > Methyltransferases
Systematic name: S-adenosyl-L-methionine:[histone H4]-L-lysine20 N6-trimethyltransferase
Also called: SET9 (gene name)

Reaction:
* 3 S-adenosyl-L-methionine + a [histone H4]-L-lysine20 = 3 S-adenosyl-L-homocysteine + a [histone H4]-N6,N6,N6-trimethyl-L-lysine20 (overall reaction)
* (1a) S-adenosyl-L-methionine + a [histone H4]-L-lysine20 = S-adenosyl-L-homocysteine + a [histone H4]-N6-methyl-L-lysine20
* (1b) S-adenosyl-L-methionine + a [histone H4]-N6-methyl-L-lysine20 = S-adenosyl-L-homocysteine + a [histone H4]-N6,N6-dimethyl-L-lysine20
* (1c) S-adenosyl-L-methionine + a [histone H4]-N6,N6-dimethyl-L-lysine20 = S-adenosyl-L-homocysteine + a [histone H4]-N6,N6,N6-trimethyl-L-lysine20

Reactions in KEGG:
* Protein lysine + S-Adenosyl-L-methionine <=> Protein N6-methyl-L-lysine + S-Adenosyl-L-homocysteine (R03875)
* S-Adenosyl-L-methionine + Protein N6-methyl-L-lysine <=> S-Adenosyl-L-homocysteine + Protein N6,N6-dimethyl-L-lysine (R04866)
* S-Adenosyl-L-methionine + Protein N6,N6-dimethyl-L-lysine <=> S-Adenosyl-L-homocysteine + Protein N6,N6,N6-trimethyl-L-lysine (R04867)

Substrates:
* S-adenosyl-L-methionine; [histone H4]-L-lysine20; [histone H4]-N6-methyl-L-lysine20; [histone H4]-N6,N6-dimethyl-L-lysine20

Products:
* S-adenosyl-L-homocysteine; [histone H4]-N6,N6,N6-trimethyl-L-lysine20; [histone H4]-N6-methyl-L-lysine20; [histone H4]-N6,N6-dimethyl-L-lysine20

Pathways:
* Lysine degradation (map00310)
* Metabolic pathways (map01100)

Comment:
* The enzyme, characterized from the fission yeast Schizosaccharomyces pombe, catalyses three successive methylations of the L-lysine-20 residue of histone H4 (H4K20), forming the trimethylated form. The methylation of this site is apparently not involved in the regulation of gene expression or heterochromatin function but participates in DNA damage response. cf. EC 2.1.1.361, [histone H4]-lysine20 N-methyltransferase, and EC 2.1.1.362, [histone H4]-N-methyl-L-lysine20 N-methyltransferase.

Orthologs:
* [histone H4]-lysine20 N-trimethyltransferase (SET9, K24407)

History:
* EC 2.1.1.372 created 2020

References:
* Sanders SL et al. Methylation of histone H4 lysine 20 controls recruitment of Crb2 to sites of DNA damage. Cell 119:603-14 (2004) PMID:15550243
